Polyprotein P1234 (gene (REFSEQ) MAYARO VIRUS; NONSTRUCTURAL POLYPROTEIN NSP1-NSP2-NSP3, UniProt Q8QZ73, HMDBP12377); also called P1234, Non-structural polyprotein

Organism: Mayaro virus (strain Brazil)
EC: 2.1.1.-, 2.7.7.-, 3.4.22.-, 3.6.1.15, 3.6.1.74, 3.6.4.13, 3.2.2.-, 2.7.7.19, 2.7.7.48
Specific function: Inactive precursor of the viral replicase, which is activated by cleavages carried out by the viral protease nsP2.The early replication complex formed by the polyprotein P123 and nsP4 synthesizes minus-strand RNAs (By similarity). As soon P123 is cleaved into mature proteins, the plus-strand RNAs synthesis begins (By similarity).The early replication complex formed by the polyprotein P123' and nsP4 synthesizes minus-strand RNAs (Probable). Polyprotein P123' is a short-lived polyprotein that accumulates during early stage of infection (Probable). As soon P123' is cleaved into mature proteins, the plus-strand RNAs synthesis begins (Probable).Cytoplasmic capping enzyme that catalyzes two virus-specific reactions: methyltransferase and nsP1 guanylyltransferase (By similarity). mRNA-capping is necessary since all viral RNAs are synthesized in the cytoplasm, and host capping enzymes are restricted to the nucleus (Probable). The enzymatic reaction involves a covalent link between 7-methyl-GMP and nsP1, whereas eukaryotic capping enzymes form a covalent complex only with GMP (By similarity). nsP1 capping consists in the following reactions: GTP is first methylated into 7-methyl-GMP and then is covalently linked to nsP1 to form the m7GMp-nsP1 complex from which 7-methyl-GMP complex is transferred to the mRNA to create the cap structure (By similarity). NsP1 is needed for the initiation of the minus-strand RNAs synthesis (By similarity). Probably serves as a membrane anchor for the replication complex composed of nsP1-nsP4 (By similarity). Palmitoylated nsP1 is remodeling host cell cytoskeleton, and induces filopodium-like structure formation at the surface of the host cell (By similarity).Multifunctional protein whose N-terminus is part of the RNA polymerase complex and displays NTPase, RNA triphosphatase and helicase activities (By similarity). NTPase and RNA triphosphatase are involved in viral RNA capping and helicase keeps a check on the dsRNA replication intermediates (By similarity). The C-terminus harbors a protease that specifically cleaves the polyproteins and releases the mature proteins (By similarity). Required for the shutoff of minus-strand RNAs synthesis (By similarity). Specifically inhibits the host IFN response by promoting the nuclear export of host STAT1 (By similarity). Also inhibits host transcription by inducing rapid proteasome-dependent degradation of POLR2A, a catalytic subunit of the RNAPII complex (By similarity). The resulting inhibition of cellular protein synthesis serves to ensure maximal viral gene expression and to evade host immune response (By similarity).Seems to be essential for minus-strand RNAs and subgenomic 26S mRNAs synthesis (By similarity). Displays mono-ADP-ribosylhydrolase activity (Probable). ADP-ribosylation is a post-translational modification that controls various processes of the host cell and the virus probably needs to revert it for optimal viral replication (Probable). Binds proteins of FXR family and sequesters them into the viral RNA replication complexes thereby inhibiting the formation of host stress granules on viral mRNAs (Probable). The nsp3'-FXR complexes bind viral RNAs and probably orchestrate the assembly of viral replication complexes, thanks to the ability of FXR family members to self-assemble and bind DNA (Probable).Seems to be essential for minus-strand RNAs and subgenomic 26S mRNAs synthesis (By similarity). Displays mono-ADP-ribosylhydrolase activity (By similarity). ADP-ribosylation is a post-translantional modification that controls various processes of the host cell and the virus probably needs to revert it for optimal viral replication (By similarity). Binds proteins of G3BP family and sequesters them into the viral RNA replication complexes thereby inhibiting the formation of host stress granules on viral mRNAs (By similarity). The nsp3-G3BP complexes bind viral RNAs and probably orchestrate the assembly of viral replication complexes, thanks to the ability of G3BP family members to self-assemble and bind DNA (By similarity).RNA dependent RNA polymerase (By similarity). Replicates genomic and antigenomic RNA by recognizing replications specific signals. The early replication complex formed by the polyprotein P123 and nsP4 synthesizes minus-strand RNAs (By similarity). The late replication complex composed of fully processed nsP1-nsP4 is responsible for the production of genomic and subgenomic plus-strand RNAs (By similarity). The core catalytic domain of nsP4 also possesses terminal adenylyltransferase (TATase) activity that is probably involved in maintenance and repair of the poly(A) tail, an element required for replication of the viral genome (By similarity).
Domains: A1pp; (PF01661), RdRP_2 (PF00978), Viral_helicase1 (PF01443), Vmethyltransf (PF01660), Peptidase_C9 (PF01707)

Gene Ontology
Biological process: 7-methylguanosine mRNA capping; viral RNA genome replication; suppression by virus of host RNA polymerase II activity; transcription, DNA-dependent
Cellular component: host cell plasma membrane; host cell nucleus; host cell filopodium; host cell cytoplasmic vesicle membrane; membrane
Molecular function: mRNA methyltransferase activity; metal ion binding; ATP binding; GTP binding; RNA binding; polynucleotide adenylyltransferase activity; cysteine-type peptidase activity; RNA helicase activity; nucleoside-triphosphatase activity; RNA-directed RNA polymerase activity; polynucleotide 5'-phosphatase activity

References
PMID 25217003